MNXR164717: reaction in the MetaNetX namespace

Reaction: naphthomycin E (MNXM819287) + H2O (WATER) = pronaphthomycin (MNXM819288)
Mass and charge balanced.

The same reaction in each source database:
- MetaCyc RXN-20297: pronaphthomycin => naphthomycin E + H2O
